MNXR205355: reaction in the MetaNetX namespace

Reaction: malonyl-CoA + (7Z)-octadec-7-enoyl-CoA = CO2 + 3-Oxo-9-Cis-Eicosenoyl Coenzyme A + 3 H(+) + CoA
Mass and charge balanced.

The same reaction in each source database:
- VMH HMR_2347: h + Malonyl-CoA + 7Z-Octadecenoyl Coenzyme A => Carbon dioxide + Coenzyme A + 3-Oxo-9-Cis-Eicosenoyl Coenzyme A
